Reactions and enzymes of one metabolic pathway
- aspartate kinase (EC 2.7.2.4) [Saccharomyces cerevisiae S288C HOM3; Escherichia coli K-12 thrA, metL, lysC; Arabidopsis thaliana AK1, AK2, AK3, AKHSDH1, AKHSDH2; Bacillus subtilis subsp. subtilis str. 168 dapG, lysC, yclM]: ATP + L-aspartate = ADP + 4-phospho-L-aspartate
   note: natural substrates
   ids: KEGG R00480; MetaCyc ASPARTATEKIN-RXN; SABIO-RK 912; BRENDA BR47827
- 3-amino-4-hydroxybenzoate synthase (EC 4.1.99.20); no enzyme assigned: 2-amino-4,5-dihydroxy-6-oxo-7-(phosphooxy)heptanoate = 3-amino-4-hydroxybenzoate + phosphate + 2 H2O
   note: natural substrates
   ids: MetaCyc RXN-13866; SABIO-RK 12674; BRENDA BR50715
- 2-amino-4,5-dihydroxy-6-oxo-7-(phosphooxy)heptanoate synthase (EC 4.1.2.56); no enzyme assigned: 2-amino-4,5-dihydroxy-6-oxo-7-(phosphooxy)heptanoate = glycerone phosphate + L-aspartate 4-semialdehyde
   note: natural substrates
   ids: MetaCyc RXN-13865; SABIO-RK 12673; BRENDA BR50999
- 3-amino-4-hydroxybenzoate 4-O-methyltransferase (EC 2.1.1.380): S-adenosyl-L-methionine + 3-amino-2,4-dihydroxybenzoate = S-adenosyl-L-homocysteine + 3-amino-2-hydroxy-4-methoxybenzoate
   note: natural substrates
   ids: MetaCyc RXN-21733; BRENDA BR53351
- 3-amino-2-hydroxy-4-methoxybenzoate diazotase (EC 6.7.1.1): ATP + 3-amino-2-hydroxy-4-methoxybenzoate + nitrite = AMP + diphosphate + 6-carboxy-2-diazonio-3-methoxyphenolate + H2O
   note: natural substrates
   ids: MetaCyc RXN-22533; BRENDA BR53389,BS460142
- 3-amino-4-hydroxybenzoate 2-monooxygenase (EC 1.14.13.249): 3-amino-4-hydroxybenzoate + NADPH + H+ + O2 = 3-amino-2,4-dihydroxybenzoate + NADP+ + H2O
   note: natural substrates
   ids: MetaCyc RXN-21732; BRENDA BR53342
- aspartate-semialdehyde dehydrogenase (EC 1.2.1.11) [Saccharomyces cerevisiae S288C HOM2; Escherichia coli K-12 asd; Bacillus subtilis subsp. subtilis str. 168 asd]: L-aspartate 4-semialdehyde + phosphate + NADP+ = L-4-aspartyl phosphate + NADPH + H+
   note: natural substrates
   ids: KEGG R02291; MetaCyc ASPARTATE-SEMIALDEHYDE-DEHYDROGENASE-RXN; SABIO-RK 2255; BRENDA BR36772
Gene names in square brackets are Swiss-Prot proteins with that EC number.

Pathway: cremeomycin biosynthesis (MetaCyc pathway; reactions matched in BKMS-react)